MNXR104035: D ribose transport out via ABC system

Reaction: D-ribose (MNXM1108051) [side 1] + H(+) (MNXM1) [side 2] + ADP (MNXM40333) [side 2] + phosphate (MNXM9) [side 2] = D-ribose (MNXM1108051) [side 2] + ATP (MNXM3) [side 2] + H2O (WATER) [side 2]
Mass and charge balanced. Transport between compartments.
EC numbers: 3.A.1.2.-

The same reaction in each source database:
- BiGG RIBabc1 (D ribose transport out via ABC system): ADP C10H12N5O10P2 [cytosol] + H+ [cytosol] + Phosphate [cytosol] + D-Ribose [extracellular] = ATP C10H12N5O13P3 [cytosol] + H2O H2O [cytosol] + D-Ribose [cytosol]
- ModelSEED rxn05644 (D-ribose transport out via ABC system; RIBabc1): H2O [inside] + ATP [inside] + D-Ribose [inside] = ADP [inside] + Phosphate [inside] + H+ [inside] + D-Ribose [outside]
- VMH RIBABCte: Water [cytosol] + ATP [cytosol] + D-ribose [cytosol] => h [cytosol] + ADP [cytosol] + hydrogenphosphate [cytosol] + D-ribose [extracellular]
- VMH RIBABCtepp: Water [cytosol] + ATP [cytosol] + D-ribose [cytosol] => h [cytosol] + ADP [cytosol] + hydrogenphosphate [cytosol] + D-ribose [periplasm]
